Text mining of the figure suggests these Homo sapiens genes: BAX, MCL1, BCL2L11, FOXP3, BAK1, IL2

Caption: A proposed regulatory mechanism of Treg homeostasis and survival. In the steady state, the interactions between pro-apoptotic Bim, anti-apoptotic Mcl-1 and apoptotic regulators Bax and Bak actively maintain the homeostatic population of Tregs. When the homeostatic population of Tregs is disturbed, signals provided by IL-2 and costimulatory signals upregulate anti-apoptotic Mcl-1 expression, which in turn inhibits the Bak and Bax-mediated intrinsic apoptosis pathway and subsequently allows Tregs to proliferate during the niche-filling process. Treg, regulatory T cell.
Paper: The fate of regulatory T cells: survival or apoptosis. Chia-Rui Shen, et al. Cell Mol Immunol. 2014 Jan;11(1):11-13. PMC4002139, F1
Pathway figure: A proposed regulatory mechanism of Treg homeostasis and survival
